Pathway: pyridoxine 5'-phosphate biosynthesis
Organism: Trichodesmium erythraeum (strain IMS101)

Class: Cofactor biosynthesis

Sub-pathway: pyridoxine 5'-phosphate from D-erythrose 4-phosphate
Step 5 of 5: Pyridoxine 5'-phosphate synthase, gene pdxJ (Tery_4177), UniProt Q10X41, EC 2.6.99.2
  3-amino-2-oxopropyl phosphate + 1-deoxy-D-xylulose 5-phosphate = pyridoxine 5'-phosphate + phosphate + 2 H2O + H(+) [RHEA:15265]
  Location: Cytoplasm
  Function: Catalyzes the complicated ring closure reaction between the two acyclic compounds 1-deoxy-D-xylulose-5-phosphate (DXP) and 3-amino-2-oxopropyl phosphate (1-amino-acetone-3-phosphate or AAP) to form pyridoxine 5'-phosphate (PNP) and inorganic phosphate.
  Evidence for the pathway: by sequence model
